Network of Paf1C Functions
The Paf1 Complex: a keystone of nuclear regulation operating at the interface of transcription and chromatin. Alex M. Francette, et al. J Mol Biol. ;433(14):166979-166979. PMC8184591, F1

Relationships between manually-curated, Paf1C-related physiological processes are depicted as either positive (arrow) or negative (bar). Functional domains are separated into related processes including nucleosome remodeling (brown), ubiquitylation (blue), genome stability (pink), RNA export (dark green), transcription (purple), H3K36me3 (light green), and telomere biology (maroon). Faded lines originating from Paf1C subunits indicate a weak, but present, regulatory relationship. Dotted lines indicate plausible but unproven relationships. The influence of H3K36me3 on DNA damage repair pathway is organism-specific (asterisks). See text for a detailed description of the interactions.

Automatic matches of the figure's words to Homo sapiens gene names (unchecked): INO80, CHD1, MSL1, MSL2, PAF1, POLL, POLI
Automatic matches of the figure's words to Mus musculus gene names (unchecked): Ino80, Chd1, H3, It, Msl1, Msl2, Paf1, Ctr9, Cdc73, Rtf1, Leo1, Poll, Pol1, Poli, H2
